A KEGG ortholog group

[Reactions catalysed]
- beta-Alanine + 2-Oxoglutarate <=> 3-Oxopropanoate + L-Glutamate (R00908)
- Taurine + 2-Oxoglutarate <=> Sulfoacetaldehyde + L-Glutamate (R01684)

[Pathways]
- beta-Alanine metabolism (map00410)
- Taurine and hypotaurine metabolism (map00430)
- Metabolic pathways (map01100)

[Functional classification]
- Enzymes > 2. Transferases > 2.6  Transferring nitrogenous groups > 2.6.1  Transaminases > 2.6.1.55  this ortholog

This ortholog is taurine---2-oxoglutarate transaminase.
KEGG ortholog K15372
Symbol: toa
EC: 2.6.1.55

[Cross-references]
- COG: COG0160
- GO: 0050322

[References]
- Krejcik Z et al. Isethionate formation from taurine in Chromohalobacter salexigens: purification of sulfoacetaldehyde reductase. Microbiology 156:1547-55 (2010) doi:10.1099/mic.0.036699-0
